Organism: Desulfosudis oleivorans (strain DSM 6200 / JCM 39069 / Hxd3) (Desulfococcus oleovorans)

Sub-pathway: L-valine from pyruvate
Step 2 of 4: Ketol-acid reductoisomerase (NAD(+)), gene Dole_2039, UniProt A8ZTR0, EC 1.1.1.382
  (2R)-2,3-dihydroxy-3-methylbutanoate + NAD(+) = (2S)-2-acetolactate + NADH + H(+) [RHEA:30627] PMID:25172159
  Cofactors: Mg(2+)
  Function: Involved in the biosynthesis of branched-chain amino acids (BCAA). Catalyzes an alkyl-migration followed by a ketol-acid reduction of (S)-2-acetolactate (S2AL) to yield (R)-2,3-dihydroxy-isovalerate. In the isomerase reaction, S2AL is rearranged via a Mg-dependent methyl migration to produce 3-hydroxy-3-methyl-2-ketobutyrate (HMKB). In the reductase reaction, this 2-ketoacid undergoes a metal-dependent reduction by NADH to yield (R)-2,3-dihydroxy-isovalerate.
  Evidence for the pathway: curator inference
Step 3 of 4: Dihydroxy-acid dehydratase, gene ilvD (Dole_2036), UniProt A8ZTQ7, EC 4.2.1.9
  (2R)-2,3-dihydroxy-3-methylbutanoate => 3-methyl-2-oxobutanoate + H2O [RHEA:24809]
  (2R,3R)-2,3-dihydroxy-3-methylpentanoate => (S)-3-methyl-2-oxopentanoate + H2O [RHEA:27694]
  Cofactors: [2Fe-2S] cluster, Mg(2+)
  Evidence for the pathway: by sequence model

Pathway: L-valine biosynthesis (amino-acid biosynthesis) in Desulfosudis oleivorans (strain DSM 6200 / JCM 39069 / Hxd3) (Desulfococcus oleovorans).
